Arabidopsis phytochrome chromophore
Phytochrome Signaling Mechanism. Haiyang Wang, et al. Arabidopsis Book. 2004;3:e0074.1. PMC3243403, F4

Arabidopsis phytochrome chromophore. (A) The biosynthesis pathway of Arabidopsis phytochrome chromophore (adapted from ).(B) Chemical structures of heme, BV, PΦB, PCB, and PEB. Heme oxygenase converts heme to BV by an oxidative cleavage between rings A and D at the position marked (arrow).(C) Red light (R) triggers a “Z” to “E” isomerization in the C-15 double bond between the C and D rings of the linear tetrapyrrole, which is accompanied by rearrangement of the apoprotein backbone. This results in the photoconversion of phytochromes from the Pr form to the Pfr form. Far-red (FR) light converts the Pfr form back to the Pr form.
